Reaction: NADH + (2E)-hexenoic acid + H(+) = 2-hexenal + NAD(+) + H2O
Mass and charge balanced.
Compounds:
- NADH (MNXM10; chebi:57945), C21H27N7O14P2, charge -2, SMILES NC(=O)C1=CN([C@@H]2O[C@H](COP(=O)([O-])OP(=O)([O-])OC[C@H]3O[C@@H](N4C=NC5=C4N=CN=C5N)[C@H](O)[C@@H]3O)[C@@H](O)[C@H]2O)C=CC1
- (2E)-hexenoic acid (MNXM1108048; chebi:87721), C6H10O2, charge 0, SMILES CCC/C=C/C(=O)O
- H(+) (MNXM1; mnx:PROTON), H, charge 1, SMILES [H+]
- 2-hexenal (MNXM1369479; chebi:19591), C6H10O, charge 0, SMILES CCCC=CC=O
- NAD(+) (MNXM8; chebi:57540), C21H26N7O14P2, charge -1, SMILES NC(=O)C1=CC=C[N+]([C@@H]2O[C@H](COP(=O)([O-])OP(=O)([O-])OC[C@H]3O[C@@H](N4C=NC5=C4N=CN=C5N)[C@H](O)[C@@H]3O)[C@@H](O)[C@H]2O)=C1
- H2O (WATER; mnx:WATER), H2O, charge 0, SMILES [H]O[H]

The same reaction in each source database:
- SABIO-RK: NAD+ + H2O + trans-2-Hexenal = NADH + H+ + trans-2-Hexenoic acid

Names: retinal dehydrogenase; aldehyde dehydrogenase [NAD(P)(+)]
EC numbers: 1.2.1.36 (retinal dehydrogenase); 1.2.1.5 (aldehyde dehydrogenase [NAD(P)(+)])
Source identifiers: SABIO-RK 7287
MetaNetX MNXR144458
